Organisms with evidence: Arabidopsis thaliana, Capsicum chinense
Source: MetaCyc

Steps:
1. H+ + feruloyl-CoA + NADPH => coniferaldehyde + NADP+ + coenzyme A (EC 1.2.1.44)
   enzyme: feruloyl coenzyme A reductase [Arabidopsis thaliana], encoded by CCR1 (At1g15950)
   enzyme: cinnamoyl-CoA reductase, gene not recorded
2. coniferaldehyde + NADPH + H+ <=> coniferyl alcohol + NADP+ (EC 1.1.1.195, 1.1.1.194)
   enzyme: cinnamyl alcohol dehydrogenase, gene not recorded
   enzyme: coniferyl alcohol dehydrogenase [Arabidopsis thaliana], encoded by CAD5 (At4g34230), CAD4 (At3g19450)
   enzyme: cinnamyl alcohol dehydrogenase [Arabidopsis thaliana], encoded by CAD7 (At4g37980)
3. H+ + coniferyl alcohol + 8-methyl-6-nonenoate => capsiconiate + H2O
   no enzyme is linked to this step in the database
4. 2 malonyl-[acp] + isobutanoyl-CoA + 9 NADPH + 10 H+ => 8-methyl-6-nonenoate + 2 soluble [acyl-carrier protein] + coenzyme A + 5 H2O + 9 NADP+ (EC 2.3.1.-)
   enzyme: 8-methyl-6-nonenoate synthase [Capsicum chinense], encoded by FatA (Q9FPM5) + Kas (O82520) + Acl1 (Q9XF20)

Genes (7): CCR1, CAD5, CAD7, CAD4, FatA, Kas, Acl1

The pathway described above is: capsiconiate biosynthesis

Identifier: PWY-6027
Pathway class: Alkaloid Biosynthesis
Expected taxonomic range: Capsicum
